Relations of Homo sapiens CTNS in Comparative Toxicogenomics Database, through Pathway Commons
Pathway Commons computed the links between genes from records about chemicals. Many just mean that two genes share a chemical or a treatment in the cited papers.

CTNS has its expression controlled by PPARA [PMID 19710929].
CTNS is affected by (-)-epigallocatechin 3-gallate [PMID 22079256]; 2-methylcholine [PMID 21179406]; Aflatoxin B2 alpha [PMID 30157460]; FR900359 [PMID 37730182]; Lactic Acid [PMID 30851411]; Yessotoxin [PMID 30679557]; aristolochic acid A [PMID 33212167]; benzo[a]pyrene [PMID 30157460]; benzo[e]pyrene [PMID 30157460]; bisphenol A [PMID 29275510, 30903817, 33221593]; carbamazepine [PMID 25979313]; cyclosporin A [PMID 20106945, 25562108, 27989131]; diazinon [PMID 22964155]; dicrotophos [PMID 28302478]; doxorubicin [PMID 29803840]; lead(0) [PMID 19921347]; methapyrilene [PMID 30157460]; pirinixic acid [PMID 19710929]; potassium chromate [PMID 22079256]; sodium arsenite [PMID 34032870]; sunitinib [PMID 31533062]; torkinib [PMID 30679557]; valproic acid [PMID 21427059, 23179753, 25979313, 29154799].